silvestrol
Homo sapiens, Comparative Toxicogenomics Database, MeSH C489897

Effects on cell and tissue processes:
- silvestrol results in decreased translation, in Ovary, Cell Line, Tumor (PMID 30821613)
- silvestrol results in decreased viral translation, in Embryo, Mammalian, Lung, Fibroblasts, Cell Line (PMID 29258862)
- silvestrol results in decreased viral translation, in Blood, Leukocytes, Mononuclear (PMID 29258862)
